MNXR153289: Cob(II)yrinic acid a,c-diamide reductase (fmn-dependent)

Reaction: FMNH2 (MNXM1107623) + 2 Cob(II)yrinate a,c diamide (MNXM741313) = FMN (MNXM1364147) + 2 Cob(I)yrinate a,c diamide (MNXM741370)
Not balanced or not checked.
Compounds:
- FMNH2 (MNXM1107623; chebi:57618), C17H21N4O9P, charge -2, SMILES CC1=C(C)C=C2C(=C1)NC1=C(NC(=O)NC1=O)N2C[C@H](O)[C@H](O)[C@H](O)COP(=O)([O-])[O-]
- Cob(II)yrinate a,c diamide (MNXM741313; biggM:co2dam)
- FMN (MNXM1364147; chebi:17621), C17H21N4O9P, charge 0, SMILES CC1=C(C)C=C2C(=C1)N=C1C(=O)NC(=O)N=C1N2C[C@H](O)[C@H](O)[C@H](O)COP(=O)(O)O
- Cob(I)yrinate a,c diamide (MNXM741370; biggM:co1dam)
EC numbers: 1.16.8.1 (Transferred entry: 2.5.1.17)

The same reaction in each source database:
- BiGG CYRDAR2 (Cob(II)yrinic acid a,c-diamide reductase (fmn-dependent)): FMN C17H19N4O9P + 2 H+ + 2 Cob(I)yrinate a,c diamide = Reduced FMN + 2 Cob(II)yrinate a,c diamide
